# symR

Organism: Escherichia coli K-12 MG1655
Source: sRNATarBase 3

Repressed targets (1):
- symE, nucleoid-associated protein SymE: mRNA target

Regulator gene: ncRNA
